# H2BC13
Type: protein
Organism: Homo sapiens
Identifier: Q99880
Protein name: Histone H2B type 1-L

Curated causal relations that act on it:
- SLBP (Histone RNA hairpin-binding protein) increases the expression of H2BC13 by translation regulation.
  Evidence (PMID 19155325; Homo sapiens, U2-OS cell): Synthesis of mature histone mRNA requires only a single processing reaction: an endonucleolytic cleavage between a conserved stem-loop and a purine-rich downstream element to form the 3' end. The stem-loop binding protein (SLBP) is required for processing, and following processing, histone mRNA is transported to the cytoplasm, where SLBP participates in translation of the histone mRNA We used radiolabeled probes generated by PCR targeting the open reading frame (ORF) to detect histones H2A, H2B, H3, H4, and H1 and used 7SK snRNA as a loading control (Fig. 2A). The abundance of histone H2A, H2B, H3, and H4 mRNAs is reduced to 37% to 70% of control levels in the SLBP knockdown cells when compared to the C2 control.
- MSL acetyltransferase (complex: MSL1, MSL3, KAT8, MSL2) down-regulates the activity of H2BC13 by monoubiquitination at Lys35 (KKRKRSRkESYSVYV).
  Evidence (PMID 21726816; Homo sapiens): MSL1/2 ubiquitylates histone H2B on K 34. Importantly, only mono-ubiquitylation of H2B by MSL1/2 was detected in cells (data not shown), suggesting that MSL1/2, like RNF20/RNF40, was mainly a mono-ubiquitylase under physiological conditions.the MOF-MSL complex functions to promote both H4 K16ac and H2B K34ub. H2B K34ub, in turn, promotes H2B K120ub, H3 K4me3 and K79me2 to facilitate transcription elongation.